fatty acid α-oxidation

Organism: Mus musculus
Source: MouseCyc (gene list; steps from MetaCyc)

Reaction steps:
1. a 2,3,4-saturated fatty acid + dioxygen => a (2R)-2-hydroperoxyfatty acid (EC 1.13.11; RXN-4121)
   follows step 3
2. a (2R)-2-hydroperoxyfatty acid + H+ => a fatty aldehyde + CO2 + H2O (RXN-4122; spontaneous)
3. a fatty aldehyde + NAD+ + H2O => a fatty acid + NADH + 2 H+ (EC 1.2.1.3; RXN-4142)
4. a (2R)-2-hydroperoxyfatty acid => a 2(R)-hydroxy fatty acid (RXN-4141)
   follows step 1

Genes (10): Aldh3b1, Aldh3a1, Aldh1a3, Aldh1a7, Aldh5, Aldh1b1, Aldh7a1, Aldh3a2, Aldh2, Aldh9a1

Identifier: PWY-2501
Synonyms: fatty acid α-oxidation I (plants); fatty acid α-oxidation
Pathway class: Fatty Acid Degradation
Expected taxonomic range: Embryophyta
References: PMID 12060227, 12432929, 14522973, 10455113, 10938370

Summary (from the reference record of this pathway):
Although β-oxidation is the major route for fatty acid degradation, fatty acids can also be subject to α- and ω-oxidation. In α-oxidation, a fatty acid is oxidized at the α-position (C-2) to give rise to a 2-hydroperoxy fatty acid. 2-hydroperoxy fatty acids are chemically unstable and are quickly converted to chain-shortened (by one carbon) fatty aldehydes through decarboxylation, or to 2-hydroxy fatty acids. The chain-shortened fatty aldehydes are further oxidized to free fatty acids which can enter the next round of α-oxidation.

The conversion of the intermediate 2(R)-hydroperoxy fatty acids to 2(R)-hydroxy fatty acids may be spontaneous or catalyzed by a peroxidase [PMID 12432929]. The 70 kDa subunit of pea α-dioxygenase was shown possess such a peroxidase activity [PMID 10938370]. Similarly, the conversion of the chain-shortened aldehydes to corresponding fatty acids may be spontaneous or catalyzed by a NAD+ oxidoreductase. The 50 kDa subunit of pea α-dioxygenase was shown to have an aldehyde dehydrogenase activity with NAD+. Both polysaturated and unsaturated fatty acids are effective substrates in the pathway. Among the tested ones are laurate, palmitate, stearate, oleate, linoleate, linolenate, and arachidonate.

In animal and human, α-oxidation is important to degrade β-methyl branched fatty acids which cannot be degraded through β-oxidation. The physiological role of fatty acid α-oxidation in plants is not clear. It is expected to be involved in chlorophyll/phytol degradation. It has also been suggested that the pathway may be related to seed germination (in the case of pea where α-dioxygenase is induced only during seed germination [PMID 10938370]) and plant response to wounding and plant-pathogen interactions (in the case of tobacco and Arabidopsis where α-dioxygenase is induced upon pathogen attack [PMID 14522973][PMID 12060227]).
